Pathway figure: Biogenesis of exosomes, and cellular uptake and journey of internalized and endogenously produced exosomes
Paper: Progress on pivotal role and application of exosome in lung cancer carcinogenesis, diagnosis, therapy and prognosis. Ming-Yue Li, et al. Mol Cancer. 2021;20:22. PMC7839206, F3

Caption: Biogenesis of exosomes, and cellular uptake and journey of internalized and endogenously produced exosomes. a Biogenesis of exosomes. Extracellular constituents along with cell surface proteins enter cells through endocytosis of plasma membrane segments. This resulting plasma membrane bud leads to the formation of Early sorting endosomes (ESEs) or fuses with ESEs pre-formed by the constituents of the endoplasmic reticulum (ER), trans-Golgi network (TGN), and mitochondria. ESEs give rise to Late sorting endosomes (LSEs). Invagination in the LSE results in the Multivesicular bodys (MVBs) generation containing Intraluminal vesicles (ILVs) as future exosomes. MVBs can ultimately undergo degradation in the lysosomes with the degradation products recycled by the cells. MVBs can also be transported to the plasma membrane and dock on the luminal side of the plasma membrane. Exocytosis follows and results in the release of the exosomes. b Cellular uptake and journey of internalized and endogenously produced exosomes. In the recipient cell (which can be the exosome-producing cell itself), exogenous exosomes may be internalized by multiple pathways and can undergo various fates. Depending on the cell type, extracellular exosomes can dock either at the plasma membrane to release their intraluminal contents into the cytoplasm of recipient cell by fusion. They can remain bound to the surface (for example, to integrins) and initiate intracellular signalling pathways (for example, antigen presentation). Extracellular exosomes may also be internalized by various types of endocytosis: phagocytosis, micropinocytosis, clathrin-dependent endocytosis, lipid raft dependent endocytosis, and caveolae endocytosis. Internalization will target exogenous extracellular exosomes into the canonical endosomal pathway, whereby they reach MVBs, in which the internalized exosomes are likely to mix with endogenous ILVs. Exosome biogenesis and cellular uptake pathways intersection results in a composition of net production of mixed endogenous and exogenous exosomes population.
